Organism: Staphylococcus aureus (strain Mu50 / ATCC 700699)

Sub-pathway: L-methionine from L-homocysteine (MetE route)
Step 1 of 1: 5-methyltetrahydropteroyltriglutamate--homocysteine methyltransferase, gene metE (SAV0356), UniProt P65342, EC 2.1.1.14
  5-methyltetrahydropteroyltri-L-glutamate + L-homocysteine = tetrahydropteroyltri-L-glutamate + L-methionine [RHEA:21196]
  Cofactors: Zn(2+)
  Function: Catalyzes the transfer of a methyl group from 5-methyltetrahydrofolate to homocysteine resulting in methionine formation.
  Evidence for the pathway: by sequence model

Pathway: L-methionine biosynthesis via de novo pathway (amino-acid biosynthesis) in Staphylococcus aureus (strain Mu50 / ATCC 700699).
